Pathway figure: An illustration representing microRNAs (miRNAs) and their targets involved in EGFR signaling pathway in lung cancer and anti-EGFR therapy
Paper: Emerging Roles of MicroRNAs in EGFR-Targeted Therapies for Lung Cancer. Fei Han, et al. Biomed Res Int. 2015;2015:672759. PMC4529918, F1
Text mining of the figure suggests these Homo sapiens genes: EGFR, KRAS, MTOR, MYC, BRAF, PTEN, ERF

Caption: An illustration representing microRNAs (miRNAs) and their targets involved in EGFR signaling pathway in lung cancer and anti-EGFR therapy. The depicted miRNAs target important signaling pathways in lung cancer development and resistance to anti-EGFR agents.
